Relations of Homo sapiens ID2 in Comparative Toxicogenomics Database, through Pathway Commons
Pathway Commons computed the links between genes from records about chemicals. Many just mean that two genes share a chemical or a treatment in the cited papers.

ID2 has its expression controlled by AGT; CTNNB1 [PMID 11572874, 17310985, 19503085, 23333577]; EGF [PMID 24758408]; ESR2 [PMID 20404318]; INS [PMID 28628672]; NOG [PMID 27188386]; PPARA [PMID 16197558]; TGFB1 [PMID 30165855]; TP53 [PMID 16557594].
ID2 has its state changed by CYP2A6 [PMID 23825647].
ID2 is affected by (-)-demecolcine [PMID 23649840]; (-)-epigallocatechin 3-gallate [PMID 16084531]; 1-chloro-2,4-dinitrobenzene [PMID 20146380]; 17beta-estradiol [PMID 20106945, 20404318, 20660070, 23144751, 23397585, 24758408 and 3 more]; 17beta-hydroxy-5alpha-androstan-3-one [PMID 16541417]; 2,3,7,8-tetrachlorodibenzodioxine [PMID 11489354, 17949056, 20106945, 21632981, 23397585]; 2-methylcholine [PMID 21179406]; 3-Nitrobenzanthrone [PMID 34036453]; 3-aminobenzamide [PMID 15670817]; 3-isobutyl-1-methyl-7H-xanthine [PMID 28628672]; 3-methylcholanthrene [PMID 18804290, 20713471, 23397585]; 4,4'-sulfonyldiphenol [PMID 28628672]; 5-aza-2'-deoxycytidine [PMID 17330099, 19194470]; 5-fluorouracil [PMID 15352031, 16557594, 25178657]; 6-propyl-2-thiouracil [PMID 23397585]; Aroclor 1254 [PMID 16934159]; Arsenic [PMID 16835338, 32525701]; Arsenic Trioxide [PMID 15761015, 15894607, 21921037, 24356939, 25076250]; Clofop [PMID 16197558]; Copper [PMID 24690739]; Delta(9)-tetrahydrocannabinol [PMID 18454173, 29691375, 32103029]; Glyphosate [PMID 31295307]; Licochalcone B [PMID 33647349]; Manganese [PMID 17175027]; N-acetyl-L-cysteine [PMID 16084531].
ID2 is affected by Nicotine [PMID 23825647]; O-methyleugenol [PMID 32234424]; Rosiglitazone [PMID 20847119]; Selenium [PMID 19244175]; T-2 toxin [PMID 31299295, 34581912]; Tanshinone I [PMID 15849732]; Vincristine [PMID 23649840]; Vitamin E [PMID 19244175]; Zinc deficiency [PMID 18593933]; all-trans-retinoic acid [PMID 15894607, 16054129, 16129123, 16494909, 17138961, 17218384 and 3 more]; alpha phellandrene [PMID 25075043]; amiodarone [PMID 23397585]; amitrole [PMID 23397585]; amphotericin B [PMID 28534445]; antimycin A [PMID 33512557]; aristolochic acid A [PMID 33212167]; arsenite(3-) [PMID 23974009]; benzo[a]pyrene [PMID 21569818, 24356939, 27901495, 32234424, 35870112]; benzo[a]pyrene diol epoxide I [PMID 19150397]; bisphenol A [PMID 22576693, 24988533, 29275510, 32145629, 33296240, 35069845]; bisphenol F [PMID 31601247]; boron molecular entity [PMID 30684454]; butanal [PMID 26079696]; butyric acid [PMID 12800193, 34581912]; cadmium atom [PMID 35301059].
ID2 is affected by cadmium dichloride [PMID 12634122]; caffeine [PMID 35688186]; calcitriol [PMID 16002434, 26485663]; ceric oxide [PMID 24821434]; cisplatin [PMID 19561079, 21603599]; copper(II) chloride [PMID 17211630]; copper(II) sulfate [PMID 19549813]; curcumin [PMID 21594647]; cyclophosphamide [PMID 24356939]; cyclosporin A [PMID 19770486, 20106945, 27989131]; dexamethasone [PMID 22048647, 22733784, 25047013, 28628672]; dibenz[a,h]anthracene [PMID 16269432]; dibenzo[a,l]pyrene [PMID 16269432]; dichromium trioxide [PMID 12634122]; dioxygen [PMID 17175027, 26476374]; disulfiram [PMID 24690739]; diuron [PMID 35967413]; dorsomorphin [PMID 27188386]; doxorubicin [PMID 29803840]; enzacamene [PMID 23397585]; fenpyroximate [PMID 33512557]; fenvalerate [PMID 23397585]; formaldehyde [PMID 20655997, 23649840, 28937961]; fulvestrant [PMID 31601247]; hydrogen chloride [PMID 15046208].
ID2 is affected by hydrogen peroxide [PMID 20044591, 34581912]; indometacin [PMID 28628672]; iodoacetic acid [PMID 23397585]; irinotecan [PMID 15956246]; iron dichloride [PMID 35984750]; iron molecular entity [PMID 28483490]; lead diacetate [PMID 12634122]; leflunomide [PMID 28988120]; linalool [PMID 19922762]; manganese(II) chloride [PMID 17175027]; methimazole [PMID 23397585]; methyl methanesulfonate [PMID 23649840]; methylarsonous acid [PMID 23876855]; methylmercury chloride [PMID 28001369, 34089799]; methylmercury compound [PMID 23397585]; mianserin [PMID 24154490]; motexafin gadolinium [PMID 16357179]; nickel sulfate [PMID 16780908, 20146380]; obeticholic acid [PMID 27939613]; ochratoxin A [PMID 14994279, 24356939]; ouabain [PMID 28795476]; panaxydol [PMID 19450571]; paracetamol [PMID 17585979, 22230336, 29067470, 32479839]; pinosylvin [PMID 23333577]; pioglitazone [PMID 20847119].
ID2 is affected by pomalidomide [PMID 15292067]; potassium chromate [PMID 22714537]; progesterone [PMID 18037150, 20660070]; quercetin [PMID 21632981]; rigosertib [PMID 22351695]; silicon dioxide [PMID 19073995, 28425640]; silver molecular entity [PMID 29703973]; sodium arsenate [PMID 12727804]; sodium arsenite [PMID 12634122, 12727804, 16966095, 25879800, 34032870]; succimer [PMID 25522732]; sulforaphane [PMID 31838189]; sunitinib [PMID 31533062]; tebufenpyrad [PMID 33512557]; temozolomide [PMID 31758290]; tert-butyl hydroperoxide [PMID 14729362, 15003993, 20847119]; thapsigargin [PMID 22378314]; trichostatin A [PMID 24935251]; troglitazone [PMID 20847119]; uranium atom [PMID 15672453]; valproic acid [PMID 17292431, 21427059, 23179753, 25979313, 26272509, 27188386 and 1 more]; valsartan [PMID 19225232]; vorinostat [PMID 17330099]; zinc acetate [PMID 16357179].